MNXR129716: beta-galactosidase

Reaction: beta-D-galactose + isoquinoline = Isoquinyl-beta-D-galactopyranoside + H2O
Not balanced or not checked.
Compounds:
- beta-D-galactose (MNXM112; chebi:27667), C6H12O6, charge 0, SMILES OC[C@H]1O[C@@H](O)[C@H](O)[C@@H](O)[C@H]1O
- isoquinoline (MNXM4625; chebi:16092), C9H7N, charge 0, SMILES C1=CC2=C(C=C1)C=NC=C2
- Isoquinyl-beta-D-galactopyranoside (MNXM168032; sabiorkM:25355)
- H2O (WATER; mnx:WATER), H2O, charge 0, SMILES [H]O[H]
EC numbers: 3.2.1.23 (beta-galactosidase)

The same reaction in each source database:
- SABIO-RK 10437: H2O + Isoquinyl-beta-D-galactopyranoside = beta-D-Galactose + Isoquinoline
